CACNA2D1 (calcium channel, voltage-dependent, alpha 2/delta subunit 1)
Signalling relations curated in SPIKE. Organism: Homo sapiens.

- Upstream: ATM regulates (effect not stated) CACNA2D1 by phosphorylation. Shelly